MNXR137393: Acyl-[acyl-carrier-protein] transporter, mitochondrial

Reaction: Decanoyl-ACP (MNXM728618) [side 1] = Decanoyl-ACP (MNXM728618) [side 2]
Mass and charge balanced. Transport between compartments.

The same reaction in each source database:
- ModelSEED rxn13156 (Acyl-[acyl-carrier-protein] transporter, mitochondrial; Acyl-[acyl-carrier-protein] transporter; UAcyl_5_1): Decanoyl-ACP [inside] = Decanoyl-ACP [outside]
